(Gal)1 (GlcNAc)5 (Man)3
KEGG glycan G05060

## Properties
* Mass: 1682.6
* Composition: (Gal)1 (GlcNAc)5 (Man)3

## Cross-references
* CCSD
* GlyTouCan: G67066JI
* JCGGDB: JCGG-STR011384
